Regulon: Zur regulon
Species: Vibrio salmonicida LFI1238
Database: RegPrecise 3
Biological process: Zinc homeostasis
Effector: Zinc ion, (Zn2+)
Regulator family: FUR
Regulator locus tag: VSAL_I0387
Regulog: Zur - Vibrionales
Regulator type: Transcription factor
Regulation mode: repressor
Size: 11 genes in 5 operons
Method: comparative genomics reconstruction; positions are relative to the first gene's start codon

Regulated operons:
Operon rpmE2-rpmJ2
  Site: GTTATGTTATAACATAACAATTA at -47 (score 6.7)
  rpmE2 (VSAL_I0890): LSU ribosomal protein L31p
  rpmJ2 (VSAL_I0889): LSU ribosomal protein L36p
Operon VC2551-zbp
  Site: AAAATGTTATATTATTACATTTA at -48 (score 6.4)
  VC2551 (VSAL_I0429): hypothetical protein
  zbp (VSAL_I0428): Predicted zinc-binding protein
Operon znuA
  Site: TAAGTGTTATAATGTAACATTTT at -61 (score 6.5)
  znuA (VSAL_I0852): Zinc ABC transporter, periplasmic-binding protein ZnuA
Operon znuC-znuB
  Site: AAAATGTTACATTATAACACTTA at -50 (score 6.6)
  znuC (VSAL_I0851): Zinc ABC transporter, ATP-binding protein ZnuC
  znuB (VSAL_I0850): Zinc ABC transporter, inner membrane permease protein ZnuB
Operon zbp-VV1_0719-VC2554-VC2555
  Site: AAAATGTTATATTATTACATTTA at -390 (score 6.4)
  zbp (VSAL_I0428): Predicted zinc-binding protein
  VV1_0719 (VSAL_I0427): ABC-type antimicrobial peptide transport system, ATPase component
  VC2554 (VSAL_I0426): ABC-type antimicrobial peptide transport system, permease component
  VC2555 (VSAL_I0425): FIG003461: hypothetical protein
